Pathway figure: Glycaemic abnormalities induced by small molecule tryosine kinase inhibitors: a review
Paper: Glycaemic abnormalities induced by small molecule tryosine kinase inhibitors: a review. Takudzwa Mugiya, et al. Front Pharmacol. 2024;15(NA). PMC10867135, F2

Caption: Schematic model of tumorigenic signaling pathways and their inhibition by anti-cancer- tyrosine kinase inhibitors
